MNXR187596: reaction in the MetaNetX namespace

Reaction: 4alpha-carboxy-4beta,14alpha-dimethyl-9beta,19-cyclo-5alpha-cholest-24-en-3beta-ol (MNXM10244) + 6 FERRICYTOCHROME-B5 (MNXM726595) + 4 H2O (WATER) = cycloartenol (MNXM1364405) + 6 FERROCYTOCHROME-B5 (MNXM726613) + 3 O2 (MNXM735438)
Not balanced or not checked.
Compounds:
- 4alpha-carboxy-4beta,14alpha-dimethyl-9beta,19-cyclo-5alpha-cholest-24-en-3beta-ol (MNXM10244; chebi:142846), C30H47O3, charge -1, SMILES CC(C)=CCC[C@@H](C)[C@H]1CC[C@@]2(C)[C@@H]3CC[C@H]4[C@](C)(C(=O)[O-])[C@@H](O)CC[C@@]45C[C@@]35CC[C@]12C
- FERRICYTOCHROME-B5 (MNXM726595; seedM:cpd27029), C34H30FeN4O4*, charge -1, SMILES [*][Fe-]123N4C5=CC6=C(C=C)C(C)=C(C=C7C(C)=C(CCC(=O)[O-])C(=[N+]71)[CH+]C1=C(CCC(=O)[O-])C(C)=C(C=C4C(C=C)=C5C)N12)N63
- H2O (WATER; mnx:WATER), H2O, charge 0, SMILES [H]O[H]
- cycloartenol (MNXM1364405; chebi:17030), C30H50O, charge 0, SMILES CC(C)=CCC[C@@H](C)[C@H]1CC[C@@]2(C)[C@@H]3CC[C@H]4C(C)(C)[C@@H](O)CC[C@@]45C[C@@]35CC[C@]12C
- FERROCYTOCHROME-B5 (MNXM726613; seedM:cpd27031), C34H30FeN4O4*, charge -2, SMILES [*][Fe-2]123N4C5=CC6=C(C=C)C(C)=C(C=C7C(C)=C(CCC(=O)[O-])C(=[N+]71)[CH+]C1=C(CCC(=O)[O-])C(C)=C(C=C4C(C=C)=C5C)N12)N63
- O2 (MNXM735438; chebi:15379), O2, charge 0, SMILES O=O

The same reaction in each source database:
- ModelSEED rxn47713: 3 O2 + 5 H+ + Cycloartenol + 6 FERROCYTOCHROME-B5 = 4 H2O + 4alpha-carboxy,4beta,14alpha-dimethyl-9beta,19-cyclo-5alpha-cholest-24-en-3beta-ol + 6 FERRICYTOCHROME-B5
